ABHD10 (Homo sapiens): relations recorded in HumanCyc
The pairs below are inferred automatically from reactions and complexes. Any citations are for those, not for the pair itself.

ABHD10 controls consumption of mycophenolic acid O-acyl-glucuronide(1-) [PMID 22294686].
ABHD10 controls production of D-glucopyranuronic acid [PMID 22294686]; mycophenolate [PMID 22294686].
ABHD10 is affected by bis-4-nitrophenyl phosphate [PMID 22294686]; cadmium(2+) [PMID 22294686]; copper(2+) [PMID 22294686]; dithionitrobenzoic acid [PMID 22294686]; phenylmethanesulfonyl fluoride [PMID 22294686]; silver(0) [PMID 22294686].